Compound: PQQ
KEGG compound C00113
Also called: Pyrrolo-quinoline quinone; Pyrroloquinoline-quinone; Pyrroloquinoline quinone; 4,5-Dioxo-4,5-dihydro-1H-pyrrolo[2,3-f]quinoline-2,7,9-tricarboxylate; Methoxatin

## Properties
  Formula: C14H6N2O8
  Exact mass: 330.0124
  Mol weight: 330.21

## Reactions
  PQQ + Acetaldehyde + H2O <=> PQQH2 + Acetate (R01019, EC 1.2.5.2)
  Quinate + PQQ <=> PQQH2 + 3-Dehydroquinate (R01873, EC 1.1.5.8)
  Shikimate + PQQ <=> 3-Dehydroshikimate + PQQH2 (R02415, EC 1.1.5.8)
  PQQH2 + Propynoate <=> 2-Propynal + PQQ + H2O (R03535, EC 1.2.5.2)
  3-Butyn-1-al + PQQ + H2O <=> 3-Butynoate + PQQH2 (R05120)
  3-Butyn-1-al + PQQH2 <=> 3-Butyn-1-ol + PQQ (R05121)
  6-(2-Amino-2-carboxyethyl)-7,8-dioxo-1,2,3,4,7,8-hexahydroquinoline-2,4-dicarboxylate + 3 Oxygen <=> PQQ + 2 Hydrogen peroxide + 2 H2O (R07353, EC 1.3.3.11)

## Classification
  Compounds with biological roles > Vitamins and cofactors > Cofactors > Coenzymes

## Cross-references
  CAS: 72909-34-3
  PubChem: 3413
  ChEBI: 18315
  PDB-CCD: PQQ[PDBj]
  NIKKAJI: J126.218A
